TRM5 (SGD:S000001112)
Organism: Saccharomyces cerevisiae S288C
Type: Gene Ontology causal activity model

Annotated activities:
- TRM5 acts in mitochondrial tRNA methylation [PMID 17652090]
- TRM5 acts in tRNA N1-guanine methylation [PMID 17652090]
- TRM5 has tRNA (guanine(37)-N1)-methyltransferase activity [PMID 11226173]
Other statements:
- TRM5 (located in cytoplasm) [PMID 14562095]
- TRM5 (located in mitochondrial matrix) [PMID 17652090]
- TRM5 (located in nucleus) [PMID 14562095]
- tRNA (guanine(37)-N1)-methyltransferase activity